Regulon: PAS_chr1-4_0361 regulon
Species: Komagataella phaffii GS115
Database: YEASTRACT+
Systematic name: PAS_chr1-4_0361
Product: Hypothetical protein
Targets: 71 genes: 0 with DNA binding evidence, 71 with expression evidence, 0 with both
Sign: positive means that the factor raises the gene's expression

Microarray analysis - wt vs TF mutant (indirect evidence; PMID 25205197). Strain CBS7435. Condition: Cultures, containing 2 mL M2 medium, were inoculated to an optical density OD600 of 4.0. The synthetic medium M2 contained per liter: 22.0 g Citric acid monohydrate, 3.15 g (NH4)2PO4, 0.49 g MgSO4.7H2O, 0.80 g KCl, 0.0268 g CaCl2.2H2O, 1.47 mL of PTM1 trace metals and 4 mg Biotin; pH was set to 5 with KOH (solid). Genes negatively regulated (10):
PAS_chr1-3_0011, PAS_chr1-3_0087, PAS_chr2-1_0445, PAS_chr2-1_0470, PAS_chr2-1_0853, PAS_chr3_0098, PAS_chr3_0172, PAS_chr3_1214, PAS_chr4_0687, PAS_FragD_0012

Microarray analysis - WT vs TF Deletion (indirect evidence; PMID 25205197). Strain CBS7435. Condition: Main cultures with 2 mL M2 medium were inoculated to OD600 4.0, supplemented with a 12 mM glucose FeedBead, pH adjusted to 5, and shaken at 180 rpm and 25°C for 5 hours, with glucose-limited growth and an estimated specific growth rate of 0.08 h⁻¹. Transcription factor gene deletion. Genes positively regulated (24):
PAS_chr1-3_0034, PAS_chr1-1_0172, PAS_chr1-1_0195, PAS_chr1-1_0482, PAS_chr1-4_0392, PAS_chr1-4_0393, PAS_chr1-4_0479, PAS_chr2-1_0201, PAS_chr2-1_0874, PAS_chr2-1_0784, PAS_chr2-2_0403, PAS_chr2-2_0208, PAS_chr2-2_0207, PAS_chr3_0097, PAS_chr3_0348, PAS_chr3_0440, PAS_chr3_0578, PAS_chr3_0590, PAS_chr3_0814, PAS_chr3_1009, PAS_chr4_0268, PAS_chr4_0334, PAS_chr4_0475, PAS_chr4_0828

Microarray analysis - WT vs TF Deletion (indirect evidence; PMID 25205197). Strain CBS7435. Condition: Main cultures with 2 mL M2 medium were inoculated to OD600 4.0, supplemented with a 12 mM glucose FeedBead, pH adjusted to 5, and shaken at 180 rpm and 25°C for 5 hours, with glucose-limited growth and an estimated specific growth rate of 0.08 h⁻¹. Transcription factor gene deletion. Genes negatively regulated (31):
PAS_chr1-3_0051, PAS_chr1-3_0052, PAS_chr1-1_0422, PAS_chr1-4_0090, PAS_chr1-4_0141, PAS_chr1-4_0668, PAS_chr1-4_0327, PAS_chr1-4_0394, PAS_chr1-4_0467, PAS_chr2-1_0016, PAS_chr2-1_0185, PAS_chr2-1_0313, PAS_chr2-1_0315, PAS_chr2-1_0472, PAS_chr2-1_0642, PAS_chr2-2_0065, PAS_chr3_0516, PAS_chr3_0668, PAS_chr3_0693, PAS_chr3_0729, PAS_chr3_0986, PAS_chr4_0252, PAS_chr4_0319, PAS_chr4_0324, PAS_chr4_0326,
PAS_chr4_0331, PAS_chr4_0589, PAS_chr4_0597, PAS_chr4_0851, PAS_c034_0013, PAS_c034_0021

Microarray analysis - wt vs TF mutant (indirect evidence; PMID 25205197). Strain CBS7435. Condition: Cultures, containing 2 mL M2 medium, were inoculated to an optical density OD600 of 4.0. The synthetic medium M2 contained per liter: 22.0 g Citric acid monohydrate, 3.15 g (NH4)2PO4, 0.49 g MgSO4.7H2O, 0.80 g KCl, 0.0268 g CaCl2.2H2O, 1.47 mL of PTM1 trace metals and 4 mg Biotin; pH was set to 5 with KOH (solid). Genes positively regulated (6):
PAS_chr1-3_0165, PAS_chr2-1_0701, PAS_chr2-1_0767, PAS_chr3_1145, PAS_chr3_0023, PAS_chr3_0932
